moniliformin
Mus musculus, Comparative Toxicogenomics Database, MeSH C008539

Moniliformin results in increased expression of mRNA:
- Ackr2, Adam8, Alb, Aldh3a1, Aldoc, Ankrd23, Ap2m1-ps, Apba1, Apcdd1, Apobec2, Arhgap9, Arhgef37, Arhgef4, Arl11, Atp1a2, Aurka, Aurkb, B3gnt3, B4galnt1, B9d1, Basp1, Bcat1, Bfsp1, Bin2, Bmp15, Brd3os, C1qtnf2, C6, Cacna2d2, Camk2a, Ca7, Cbr2, Ccn6, Ccnf, Cd164l2, Cd207, Cd4, Cemip, Cend1, Cenpa, Cercam, Ces1g, Cfap100, Cfap119, Cks1b, Cldn9, Clspn, Cntn2, Colec11, Cox6b2, Cox7a1, Cpxm1, Creb3l1, Csf2rb, Ctcflos, Cxcl11, Cym, Cyp26b1, Cyp3a13, Cyp4f15, D7Ertd443e, Dennd2a, Dnah8, Dok1, Dusp10, Dusp5, Dyrk3, Eda2r, Efcab11, Efemp2, Egr1, Elf5, Epcip, Ephb2, Epop, Eps8l3, Esr2, Evi2b, Evl, Eya2, Fam20a, Fam25a, Fgfbp1, Fgr, Fmod, Fxyd1, Gabrr2, Gan, Gapdh, Gata3un, Gfpt2, Gins2, Gipc3, Gpihbp1, Gpr153, Ackr5, Gpr35, Gpr75, Gpx7, Gsta1, Guca2a, H2-T13, H2-T25, Hlx, Hmga2-ps1, Hpdl, Hr, Hsd17b14, Hvcn1, Ifi35, Ifit1bl2, Ifitm2, Ighv1-20, Ighv1-64, Ighv1-84, Ighv2-2, Ighv3-8, Ighv5-4, Ighv8-8, Igkv4-53, Igkv4-90, Igkv5-39, Igkv6-13, Iglc2, Iglon5, Il16, Impdh2-ps, Inafm1, Inca1, Iqch, Iqgap3, Itga5, Itgb7, Itpr3, Jph2, Kcnb2, Kcne3, Kcnip3, Kcnj11, Kcnj12, Kcnj14, Kif26b, Klc3, Lmtk3, Lncppara, Lockd, Lrrc10b, Lrrc14b, Lrrc17, Lrrc71 (PMID 39984025)
- Lrrc8e, Lsp1, Ly6e, Lzts1, Map1a, Map2k3os, Map3k6, Mapk10, Matk, Melk, Mmp11, Moap1, Msantd5l, Msi1, Mthfd2, Mymx, Myo1f, Myrip, Naaladl1, Ncf4, Nefm, Nell2, Nhej1, Niban1, Niban3, Nlrp1b, Nr1d1, Nr4a1, Ntng1, Numbl, Nutf2-ps2, Nxpe5, Nxph3, P4htm, Pars2, Pcdh8, Pcdhga1, Pcdhga2, Pcdhga9, Pcdhgb4, Pcdhgb5, Pcolce2, Pemt, Pimreg, Plxna3, Pnliprp1, Ppm1j, Ppp1r3f, Prx, Psmb8, Ptafr, Ptpre, Rdh19, Rdh7, Relb, Ren1, Rest, Rgs16, Rln1, Rn7s1, Rn7s2, Rnd1, Rnf223, Rnf31, Robo3, Rps18-ps6, Rps19-ps3, Ddi2, Rsph1, Scarb1, Scart2, Scube3, Sema5b, Sema6c, Sergef, Serpina10, Serpina1d, Shisal1, Slamf8, Slc17a9, Slc18a2, Slc37a1, Slc38a3, Slc41a3, Slc43a1, Slc7a4, Slc9a9, Snhg15, Snrpn, Sntg2, Snx22, Spc24, Sptb, Ssc5d, Stac3, Stc2, Stkld1, Stoml1, Stox1, Synpr, Ten1, Thbs4, Them6, Tlr9, Tmsb10, Tnfrsf13b, Tpbgl, Trarg1, Troap, Trpm2, Tspan32, Ttll11, Ttr, Ung, Usp35, Vav1, Vwa3a, Was, Wdfy4, Wsb2-ps, Xlr3b, Xrcc3, Zfp341, Zfp366, Zfp521, Zfp689, Zfp783, Zfp979, Zfp984 (PMID 39984025)

Moniliformin results in decreased expression of mRNA:
- Abca14, Adam23, Adgrd1, Adh6a, Ajm1, Ak9, Amigo3, Ap3s1-ps2, Arhgap8, Arhgef33, Atg4a-ps, Atrip, Awat2, B3galt2, B3gnt8, Baalc, Bmyc, Brd8dc, Bst1, Btnl10, Cahm, Casp1, Casq2, Catip, Catsper4, Cbx3-ps7, Cbx3-ps8, Ccdc194, Ccl5, Ccl9, Ccnb1ip1, Ccnd3-ps, Ccne2, Ccnjl, Cd300c2, Cd86, Cetn4, Cgas, Clec5a, Crlf2, Crry-ps, Crtam, Ctse, Cyp27b1, Cyp2b10, Cyp2c38, Cyp2d12, Cyp2j7, Dbil5, Dclk1, Ddias, Dio3os, Dnah10, Dnai7, Dubr, Edar, Efcab9, Efna3, Eif4a-ps4, Ephx3, Fgf12, Fgfbp3, Folr2, Gab3, Garnl3, Gfra1, Gnrh1, Gpr37l1, Gpr88, Grap2, Grin2c, Grin3b, Gstp3, Gucy2f, Gvin3, Gvin-ps3, H2ac25, Hdc, Hebp2, Hspa1b, Htr1b, Ifi209, Ighv6-6, Igkv14-100, Igkv17-127, Igkv2-109, Igkv3-2, Igkv4-61, Igkv4-80, Igkv8-19, Iigp1c, Jazf1, Kbtbd6, Kcnab1, Kiss1, Klhl30, Klk1b22, Klk8, Lgi2, Lrch2, Lrrc27, Lrrc69, Ltb4r1, Ly6f, Ly6i, Map4k1, Mbnl3, Minar1, Mir1898, Ms4a4b, Mss51, Mtfr2, Ncf2-rs, Nipal1, Nipal2, Nog, Npy6r, Nr4a3, Nrtn, Nsa2-ps1, Oca2, Odf4, Or2y1f, Or5b95, Ovgp1, Pcsk2os1, Pde1c, Pdilt, Pf4, Phf11c, Pla2g4c, Plek, Ptges3-ps, Ralyl, Rbm46, Rgs9, Rgsl1, Rmi2, Rpl17-ps4, Rpl30-ps10, Rpl30-ps9, Rpl9-ps6, Rps19-ps6, Rps6ka5, Rragb, Rslcan18, Rundc3b, S100a8, S100a9, Sag (PMID 39984025)
- Sdcbp2, Shc2, Shoc1, Slamf6, Slc1a2, Slc7a11, Slc7a12, Slco1b2, Slitrk4, Slitrk6, Smyd1, Snap91, Snora28, Snord14d, Snph, Snurf, Spa17, Spink6, Srd5a2, Stambpl1, Sybu, Tafa1, Tasl, Tcf23, Tigit, Tmem74b, Tnfsf13os, Tpm4-ps, Trex1, mt-Td, mt-Tp, Trnp1, Trpc3, Tvp23bos, Txlnb, Ubap1l, Ube2ql1, Zfa-ps, Zfp133-ps, Zfp33b, Zfp53, Zfp534, Zfp808, Zfp82, Zik1 (PMID 39984025)

Effects on cell and tissue processes:
- moniliformin results in increased animal organ regeneration, in Kidney (PMID 39984025)
- moniliformin results in increased cell population proliferation, in Liver (PMID 39984025)
- moniliformin results in increased necrotic cell death, in Kidney Tubules, Proximal (PMID 39984025)
